Left side:
- sucrose (outside): CHEBI:17992; formula C12H22O11, charge 0; SMILES OC[C@H]1O[C@@](CO)(O[C@H]2O[C@H](CO)[C@@H](O)[C@H](O)[C@H]2O)[C@@H](O)[C@@H]1O
- H(+) [hydron] (outside): CHEBI:15378; formula H, charge 1; SMILES [H+]
Right side:
- sucrose (inside): CHEBI:17992; formula C12H22O11, charge 0; SMILES OC[C@H]1O[C@@](CO)(O[C@H]2O[C@H](CO)[C@@H](O)[C@H](O)[C@H]2O)[C@@H](O)[C@@H]1O
- H(+) [hydron] (inside): CHEBI:15378; formula H, charge 1; SMILES [H+]
Reaction SMILES (left to right): OC[C@H]1O[C@@](CO)(O[C@H]2O[C@H](CO)[C@@H](O)[C@H](O)[C@H]2O)[C@@H](O)[C@@H]1O.[H+]>>OC[C@H]1O[C@@](CO)(O[C@H]2O[C@H](CO)[C@@H](O)[C@H](O)[C@H]2O)[C@@H](O)[C@@H]1O.[H+]
Status: approved, transport across a membrane, chemically balanced.

Enzymes curated in Swiss-Prot (13 proteins, 5 organisms):
- Arabidopsis thaliana (Mouse-ear cress): SUC3, Sucrose transport protein SUC3 (O80605; physiological direction left-to-right; experimental; PMID:11135120); SUC2, Sucrose transport protein SUC2 (Q39231; physiological direction left-to-right; experimental; PMID:7920705); SUC1, Sucrose transport protein SUC1 (Q39232; physiological direction left-to-right; experimental; PMID:7920705, PMID:9671798); SUC5, Sucrose transport protein SUC5 (Q9C8X2; physiological direction left-to-right; experimental; PMID:11115131); SUC4, Sucrose transport protein SUC4 (Q9FE59; physiological direction left-to-right; experimental; PMID:10948254); SUC9, Sucrose transport protein SUC9 (Q9FG00; physiological direction left-to-right; experimental; PMID:15361146, PMID:17098854); SUC8, Sucrose transport protein SUC8 (Q9ZVK6; physiological direction left-to-right; experimental; PMID:15361146)
- Mus musculus (Mouse): Slc45a2, Membrane-associated transporter protein (P58355; experimental; PMID:25164149); Slc45a3, Solute carrier family 45 member 3 (Q8K0H7; experimental; PMID:25164149)
- Homo sapiens (Human): SLC45A3, Solute carrier family 45 member 3 (Q96JT2; by similarity); SLC45A2, Membrane-associated transporter protein (Q9UMX9; by similarity)
- Macaca fascicularis (Crab-eating macaque) (Cynomolgus monkey): SLC45A3, Solute carrier family 45 member 3 (Q95KI5; by similarity)
- Sus scrofa (Pig): SLC45A2, Membrane-associated transporter protein (Q4LE88; by similarity)

Literature: PMID:25164149

These participants make up RHEA:72187: sucrose(out) + H(+)(out) = sucrose(in) + H(+)(in)
Gene Ontology function: GO:0008506 sucrose:proton symporter activity
Cross-references: MetaCyc TRANS-RXN-244
